Relations of Homo sapiens STARD5 in Comparative Toxicogenomics Database, through Pathway Commons
This database curates links between chemicals and genes. Its gene-to-gene pairs are inferred by rule, often only because both genes are linked to the same chemical, so the cited papers may not show a direct effect.

STARD5 has its expression controlled by INS [PMID 28628672]; TGFB1 [PMID 30165855].
STARD5 is affected by 17beta-estradiol [PMID 23019147, 30165855]; 3-isobutyl-1-methyl-7H-xanthine [PMID 28628672]; 4,4'-sulfonyldiphenol [PMID 28628672]; CGP 52608 [PMID 28238834]; S-(1,2-dichlorovinyl)-L-cysteine [PMID 35811015]; Selenium [PMID 19244175]; Vitamin E [PMID 19244175]; aflatoxin B1 [PMID 21641981]; alpha phellandrene [PMID 25075043]; amiodarone [PMID 19774075]; benzo[a]pyrene [PMID 27901495]; bisphenol A [PMID 28628672, 29275510]; butanal [PMID 26079696]; cadmium atom [PMID 35301059, 37325564]; cisplatin [PMID 27392435]; copper(II) sulfate [PMID 19549813]; crocidolite asbestos [PMID 25757056]; cyclosporin A [PMID 20106945]; dexamethasone [PMID 28628672]; doxorubicin [PMID 29803840]; ethyl methanesulfonate [PMID 23649840]; indometacin [PMID 28628672]; methyl methanesulfonate [PMID 23649840]; ozone [PMID 35430440]; paracetamol [PMID 21420995, 33387578].
STARD5 is affected by perfluorononanoic acid [PMID 32588087]; sunitinib [PMID 31533062]; temozolomide [PMID 31758290]; trichostatin A [PMID 28542535]; urethane [PMID 28818685].
STARD5 is in a complex with RORA.